PTPN12: pathway-derived functional interactions
Reactome functional interaction network. Organism: Homo sapiens.

- PTPN12 acts on [catalysis] BCAR1, PDGFA, PDGFB, PDGFRA, PDGFRB.
- PTPN12 inhibits (-) [inhibition, same complex, shared input] SHC1.
- PTPN12 is functionally linked, without direction, to [catalysis, inhibition] BTC, EGF, EGFR, ERBB2, ERBB3, ERBB4, EREG, HBEGF, NRG1, NRG2, NRG4.